# Lck
Organism: Mus musculus
Protein name: Proto-oncogene tyrosine-protein kinase LCK

Ligands in cell-cell communication lists:
1. Fasl: listed by Ding 2016